FAS (Homo sapiens): relations recorded in Comparative Toxicogenomics Database
This database curates links between chemicals and genes. Its gene-to-gene pairs are inferred by rule, often only because both genes are linked to the same chemical, so the cited papers may not show a direct effect.

FAS catalyses a step that follows the step catalysed by DEK [PMID 10864002, 28558019].
FAS changes the state of BID [PMID 9727492, 15958570, 17056233, 19054763, 19633536]; CASP3 [PMID 15958570, 17056233, 19633536, 23850732, 34953944]; CASP8 [PMID 8681376, 9184224, 9311998, 9501089, 10783243, 10894160 and 7 more]; CASP9 [PMID 19633536, 23850732]; EIF2A [PMID 18787411]; EIF2AK3 [PMID 18787411]; PTK2 [PMID 15958570, 16164824, 16734620, 17056233].
FAS controls expression of ATG5 [PMID 18787411]; CFLAR; FADD [PMID 34953944]; FASLG [PMID 34953944]; XIAP [PMID 19633536].
FAS has its expression controlled by ANGPT1 [PMID 15763944]; CASP3 [PMID 29307546]; CASP8 [PMID 29307546]; FGF7; FOS [PMID 19720122]; GLI1 [PMID 22087285]; GLI2 [PMID 22087285]; IFNG [PMID 16136269]; IL10 [PMID 16173061]; ING4 [PMID 21052098]; JUN [PMID 19720122]; MAP2K1 [PMID 19720122]; MAPK8 [PMID 24680927]; NFKBIA [PMID 15382040]; NOG [PMID 27188386]; PARP1 [PMID 28444915]; PTMA; RELA [PMID 21262250]; RNF34 [PMID 16596200]; TNF [PMID 30096344]; TP53 [PMID 9841917, 11779855, 15016801, 15161716, 15546879, 17982676 and 4 more]; TP73 [PMID 19615968, 21214929, 21459846, 23365256]; TYMS [PMID 15161716].
FAS has its state changed by ABCB1 [PMID 15861398, 16039944, 17970047, 32946573]; ABCG2 [PMID 17970047, 19232821]; ADIPOQ [PMID 19081562, 19139166]; AKR1B1 [PMID 17970047, 37257577]; AKR1C3 [PMID 19010312, 19139166, 20036328]; ALAD [PMID 16039944, 25728017]; AQP7 [PMID 11972053, 32406909]; AQP9 [PMID 11972053, 19341753, 32406909]; AS3MT [PMID 28537708, 32406909]; BMP15 [PMID 19139166, 22366471]; BMP2 [PMID 19139166, 23313114]; CGA [PMID 19139166, 19501113, 20378682, 22451503]; CGB3 [PMID 8263139, 18191855, 19139166, 19368227, 20130263, 22429990 and 2 more]; CGB5 [PMID 8263139, 18191855, 19139166, 19368227, 20130263, 22429990 and 2 more]; CGB8 [PMID 8263139, 18191855, 19139166, 19368227, 20130263, 22429990 and 2 more]; COMT [PMID 15288375, 19139166]; CTSL [PMID 23968587, 32406909]; CYP19A1 [PMID 9435150, 16024248, 16030167, 16054388, 16569475, 19139166 and 4 more]; CYP1A1 [PMID 19139166, 31374317]; CYP2C19 [PMID 9714305, 19139166]; DMGDH [PMID 17970047, 23720494]; EIF2AK3 [PMID 18787411]; ESR1 [PMID 16061840, 19139166]; ESRRA [PMID 19139166, 20351196]; FADD [PMID 18787411].
FAS has its state changed by FGF8 [PMID 19139166]; FGF9 [PMID 19139166, 22798350]; FSHB [PMID 8263139, 17028438, 18535249, 19081562, 19139166, 19501113 and 12 more]; GCLC [PMID 16039944, 19515364]; GCLM [PMID 16039944, 18560528, 21925580]; GDF9 [PMID 19139166, 22366471]; GSS [PMID 16039944, 21967774]; GSTA1 [PMID 16039944, 19515364]; GSTM1 [PMID 16039944, 19515364, 25728017]; GSTO1 [PMID 16930657, 32406909]; GSTP1 [PMID 16039944, 18560528, 19515364, 21967774]; GSTT1 [PMID 16039944, 19515364, 21967774]; HSD17B1 [PMID 16054388, 18855374, 19139166]; HSD17B12 [PMID 16166196, 17280614, 17641292, 19139166]; HSD17B2 [PMID 16054388, 19139166]; HSD17B4 [PMID 16054388, 19139166]; HSD17B7 [PMID 16054388, 19139166]; IGF1 [PMID 17656051, 19081562, 19139166, 21239528, 21315524, 22798350 and 2 more]; IGF2 [PMID 19139166, 24055520]; LEP [PMID 10965932, 17970047]; LHB [PMID 8263139, 19139166, 19394185, 23433069]; MT1A [PMID 16039944, 19515364, 22233731]; MT1M [PMID 16039944, 22233731]; MT2A [PMID 16039944, 22233731]; MT4 [PMID 16039944, 19515364].
FAS has its state changed by NAMPT [PMID 19139166, 23315983]; PNP [PMID 12928150, 19248796, 32406909]; PRL [PMID 2943108, 12650681, 19139166]; SELENOP [PMID 16039944, 17970047, 21967774, 27989593]; SLC11A2 [PMID 16039944, 25772431]; SLC22A4 [PMID 17970047, 37453608]; SLC22A5 [PMID 17970047, 37453608]; SLC22A8 [PMID 16039944, 32946573]; SLC29A4 [PMID 17970047, 37453608]; SLC31A1 [PMID 20540955, 24563380, 25594011]; SLC3A2 [PMID 16039944, 28786956]; SLC7A11 [PMID 17970047, 28070112]; SLC9A1 [PMID 17970047]; SLCO1B1 [PMID 16479312, 32406909]; SULT1E1 [PMID 19139166]; TGFB1 [PMID 18635743, 19139166]; TNF [PMID 16030167, 19139166]; TUBA4A [PMID 17970047, 28478440]; VDR [PMID 16039944, 25728017].
FAS is affected by (+)-catechin [PMID 20206613]; (-)-anisomycin [PMID 18241849]; (-)-demecolcine [PMID 23649840]; (R)-adrenaline [PMID 10728402]; (S)-naringenin [PMID 36235125]; (Z)-3-butylidenephthalide [PMID 16987298, 23770345]; 15-deoxy-delta(12,14)-prostaglandin J2 [PMID 16712844]; 17beta-estradiol [PMID 19139166, 23019147]; 2,2',4,4'-Tetrabromodiphenyl ether [PMID 27589474]; 2-(2-amino-3-methoxyphenyl)chromen-4-one [PMID 20118622]; 2-bromohexadecanoic acid [PMID 16712844]; 3-chloropropane-1,2-diol [PMID 28070108]; 4,4'-sulfonyldiphenol [PMID 33312107]; 4-\{[(5,5,8,8-tetramethyl-5,6,7,8-tetrahydronaphthalen-2-yl)carbonyl]amino\}benzoic acid [PMID 15703382]; 4-nitro-m-cresol [PMID 29307546]; 4-tert-butylphenol [PMID 15816839]; 5-aza-2'-deoxycytidine [PMID 18718068]; 5-fluorouracil [PMID 11300326, 14665630, 15034078, 15152939, 15161716, 15546879 and 14 more]; 8'-apo-beta,psi-caroten-8'-al [PMID 17034753]; 9-Methoxycamptothecin [PMID 23369935]; 9-cis-retinoic acid [PMID 16712844, 17034753]; Aloe emodin [PMID 19928967]; Arsenic [PMID 25304211, 29864498, 30081983, 33736254]; Arsenic Trioxide [PMID 11135700, 12126518, 12452020, 12478894, 12684647, 12975549 and 15 more]; Beta-Solamarine [PMID 17619073].
FAS is affected by CGP 52608 [PMID 28238834]; Cacalol [PMID 20665104]; Calcimycin [PMID 21331654]; Cinobufotalin [PMID 22898211]; Diallyl sulfide [PMID 18512326]; Docetaxel [PMID 11778233, 16166447]; Echimidine [PMID 30465738]; FR900359 [PMID 37730182]; Fulvic acid [PMID 21331654]; GSK690693 [PMID 31445927]; Glucose [PMID 23319015, 31655124]; Glyphosate [PMID 31295307]; Gold [PMID 28433809, 36057382]; Heliotrine [PMID 30465738]; ICI D1694 [PMID 15161716, 16204068]; KU-55933 [PMID 19502594]; LY294002 [PMID 16162944, 20665104, 27032576, 31445927]; Lasiocarpine [PMID 30465738]; Licochalcone A [PMID 30055311]; Lithium [PMID 15475000]; Mercury [PMID 16039944]; Morroniside [PMID 37769864]; N(alpha)-methyl-L-tryptophan [PMID 23788630]; N-Nitrosopyrrolidine [PMID 32234424]; N-acetyl-L-cysteine [PMID 15382040, 16169029, 19014919, 19720122, 21741372, 28219700].
FAS is affected by NORCANTHARIDIN [PMID 21266192]; Nicotine [PMID 18203686, 20383341]; Nodularin [PMID 21262250]; Nutlin-3 [PMID 21509038]; Panduratin A [PMID 16497706]; Pemetrexed [PMID 15161716]; Pendulone [PMID 35288263]; Pentoxifylline [PMID 14970111, 18851957]; Resveratrol [PMID 12902349, 17261084, 17872969, 18512326, 19846903, 20097879 and 4 more]; Rosiglitazone [PMID 22684020]; S-(1,2-dichlorovinyl)-L-cysteine [PMID 35811015]; S-allylcysteine [PMID 31067004]; SB 203580 [PMID 31067004]; SB 415286 [PMID 15475000]; SB-202190 [PMID 19720122]; Selenium [PMID 17970047, 27920530]; Senkirkine [PMID 30465738]; Suillin [PMID 19616521]; Thioctic Acid [PMID 27544635]; Tomentosin [PMID 35988885]; Tungsten carbide [PMID 18078969]; U0126 [PMID 27032576]; Vincristine [PMID 23649840]; Y-27632 [PMID 20878077]; Zinc deficiency [PMID 16472982].
FAS is affected by [6]-Shogaol [PMID 18384088]; acetylsalicylic acid [PMID 15200494, 20457246, 23799623]; acrolein [PMID 17222828, 32699268]; adefovir pivoxil [PMID 25596134]; aflatoxin B1 [PMID 19770486, 20106945, 21632981, 21641981, 22100608, 23385219 and 5 more]; all-trans-4-oxoretinoic acid [PMID 17034753]; all-trans-4-oxoretinol [PMID 17034753]; all-trans-acitretin [PMID 18624760]; all-trans-retinoic acid [PMID 15703382, 16136269, 16510162, 16712844, 16957513, 17034753 and 3 more]; all-trans-retinol [PMID 17034753]; alpha-pinene [PMID 32699268]; alpinumisoflavone [PMID 23850732]; andrographolide [PMID 24563380]; anthra[1,9-cd]pyrazol-6(2H)-one [PMID 16061660, 16162944]; antimycin A [PMID 8902626, 33512557]; arachidonic acid [PMID 19720122]; arsenite(3-) [PMID 32406909]; artesunate [PMID 19513562]; asbestos [PMID 22076105, 22398240]; atenolol [PMID 10728402]; benzene-1,2,4-triol [PMID 23776099]; benzo[a]pyrene [PMID 16041517, 19770486, 20064835, 20106945, 21569818, 21632981 and 10 more]; benzo[a]pyrene diol epoxide I [PMID 17944540, 19150397, 20382639, 26238291]; berberine [PMID 20656010]; beta-carotene [PMID 17034753].
FAS is affected by bezafibrate [PMID 16712844]; bis(2-chloroethyl) sulfide [PMID 12482751, 15674843, 16173061, 18955075]; bis(2-ethylhexyl) phthalate [PMID 19245819, 31163220]; bisphenol A [PMID 19267065, 21277958, 23554804, 25461909, 26049153, 26088557 and 11 more]; bisphenol F [PMID 30951980, 33312107]; bortezomib [PMID 17351739, 20471514, 25913414]; bufalin [PMID 27444971]; butyric acid [PMID 33770205]; cadmium atom [PMID 16169029, 33559965]; cadmium dichloride [PMID 12160620, 16421179, 21420465, 23485651, 25596134, 25993096]; caffeine [PMID 35688186]; calcitriol [PMID 16002434]; camptothecin [PMID 15475000]; cannabidiol [PMID 30096889]; capsaicin [PMID 19502594, 19846903, 21310942, 22150557]; carbamazepine [PMID 24752500, 25979313]; carboplatin [PMID 15576332]; carvedilol [PMID 10728402]; casticin [PMID 27862857, 29098808]; catechol [PMID 23776099]; celastrol [PMID 21466843]; celecoxib [PMID 15197583, 19141979]; chlorambucil [PMID 11675354, 17476690]; chloroacetaldehyde [PMID 25596134]; chlorpromazine [PMID 15924885].
FAS is affected by chlorpyrifos [PMID 18155347, 27737797]; cholesterol [PMID 16162944]; chrysazin [PMID 21126053]; cidofovir anhydrous [PMID 25596134]; cisplatin [PMID 9182976, 11099651, 12684229, 16166447, 16957513, 17305640 and 10 more]; clodronic acid [PMID 25596134]; clorgyline [PMID 19691856]; cobalt atom [PMID 18078969]; cobalt dichloride [PMID 18078969, 19376846]; cocaine [PMID 16710320]; copanlisib [PMID 31445927]; copper(II) sulfate [PMID 19549813]; corosolic acid [PMID 28506699]; cortisol [PMID 9676859, 11075952]; curcumin [PMID 27430728]; cycloheximide [PMID 12760867]; cyclophosphamide [PMID 16166447, 20665104, 24356939]; cyclosporin A [PMID 15548389, 20106945, 25596134]; cylindrospermopsin [PMID 23726867]; cypermethrin [PMID 27704156]; cytarabine [PMID 14766721, 15203180, 33770205]; daunorubicin [PMID 26537877, 28940058]; decabromodiphenyl ether [PMID 35266255]; deguelin [PMID 33512557]; dexamethasone [PMID 14633444].
FAS is affected by diallyl trisulfide [PMID 19823037, 24415872]; diazinon [PMID 27920530, 33872936]; dibenzo[a,l]pyrene [PMID 15735009]; diclofenac [PMID 24752500]; dimethyl sulfoxide [PMID 15998540]; dimethylarsinic acid [PMID 29864498]; dioscin [PMID 22334414, 33359023]; diosgenin [PMID 32347045]; dioxygen [PMID 25596134]; docosahexaenoic acid [PMID 19015929]; dorsomorphin [PMID 23319015, 27188386]; doxorubicin [PMID 9070496, 9676859, 10920071, 11779855, 11809923, 12107157 and 22 more]; emodin [PMID 27032576]; enilconazole [PMID 32201337]; entinostat [PMID 27188386]; esculetin [PMID 16051289]; ethyl methanesulfonate [PMID 23649840]; etoposide [PMID 12513834, 15475000, 16192531, 29397400]; fenofibrate [PMID 25596134]; ferrosoferric oxide [PMID 30098274]; flavanone [PMID 22056764]; folic acid [PMID 16611376]; formaldehyde [PMID 16909603, 20448356, 23649840]; fotemustine [PMID 25125662]; fructose [PMID 31655124].
FAS is affected by fumonisin B1 [PMID 18787411]; gemcitabine [PMID 11138460, 17159604]; genistein [PMID 18359623, 22228119, 32827888]; ginsenoside Re [PMID 21971952]; gold molecular entity [PMID 30096344]; heparin [PMID 15205081]; heroin [PMID 16710320]; heterocyclic compound [PMID 19014919]; hexadecanoic acid [PMID 21687928, 30738135, 33736254, 36347319, 37769864]; hydrazone [PMID 22056764]; hydrogen peroxide [PMID 12414654, 20665104]; hydroquinone [PMID 23776099]; hydroxyurea [PMID 16005713, 16356682, 26399158, 27208086, 29228353]; hyperforin [PMID 32485087]; ibuprofen [PMID 25596134]; idelalisib [PMID 31445927]; irinotecan [PMID 16204068]; isosilybin [PMID 36347319]; ivermectin [PMID 32959892]; ketoconazole [PMID 15703382]; leukotriene D4 [PMID 15990778]; lipopolysaccharide [PMID 10975854, 22169119, 23170834, 35811015]; lithocholic acid [PMID 19054763]; lovastatin [PMID 17088865]; luteolin 7-O-beta-D-glucoside [PMID 34165247].
FAS is affected by magnesium oxide [PMID 27920530]; mangiferin [PMID 17634039]; masoprocol [PMID 17645780]; medroxyprogesterone acetate [PMID 18497975]; melatonin [PMID 20181888]; melittin [PMID 16974113, 17854560]; menadione [PMID 12414654]; mercury dibromide [PMID 26272509, 27188386]; mercury dichloride [PMID 15585371]; methotrexate [PMID 17132110, 17400583, 19100307, 21678067, 23799623]; methyl methanesulfonate [PMID 23649840]; methylarsonic acid [PMID 29864498]; methylarsonous acid [PMID 20886546, 22108045, 25177542]; methylmercury chloride [PMID 23179753, 26272509, 27188386, 28001369]; mifepristone [PMID 12645856]; mitogen [PMID 15895164]; mitomycin C [PMID 11867586, 16186332, 16957513, 18571879]; mitoxantrone [PMID 9676859, 26537877, 28940058]; montelukast [PMID 14633444]; morphine [PMID 12702572]; myriocin [PMID 18787411]; naphthoquinone [PMID 23811387]; naringin [PMID 22847135]; nickel atom [PMID 23638002, 24768652]; nitric oxide [PMID 15126337].
FAS is affected by nitrogen oxide [PMID 16041517]; nitroglycerin [PMID 12105852]; nystatin [PMID 12902349]; ochratoxin A [PMID 17316727]; octreotide [PMID 18642777]; okadaic acid [PMID 31926150]; oleic acid [PMID 32918399, 36347319]; orlistat [PMID 32347045]; osthole [PMID 29319219]; ouabain [PMID 31436044]; ozone [PMID 32699268]; paclitaxel [PMID 16051289, 18074150, 20665104]; paracetamol [PMID 12153990, 12828076, 14747384, 15127575, 21420995, 22230336 and 1 more]; paraquat [PMID 18836921]; parthenolide [PMID 16024633]; perfluorodecanoic acid [PMID 32916415]; perfluorohexanesulfonic acid [PMID 32916415]; perfluorooctanoic acid [PMID 36326898]; perfluoroundecanoic acid [PMID 32916415]; perifosine [PMID 31445927]; permethrin [PMID 30738135]; phenol [PMID 17547211, 23776099]; phenylmercury acetate [PMID 26272509, 27188386]; phorbol 13-acetate 12-myristate [PMID 21331654]; picoxystrobin [PMID 33512557].
FAS is affected by pinostrobin [PMID 37208425]; platycodin D [PMID 16631160, 23319015]; poly(ethylene imine) [PMID 28433809]; polycyclic arene [PMID 24910982]; potassium bromate [PMID 30559759]; propanal [PMID 26079696]; pyrethrins [PMID 35321623]; quercetin [PMID 20596804, 21632981, 21750559, 23727915, 30152185]; quercitrin [PMID 25193878]; reactive oxygen species [PMID 15382040, 19054763]; regorafenib [PMID 30801954]; ribavirin [PMID 12760867]; rifampicin [PMID 11958592, 12645856]; rotenone [PMID 8902626]; sanguinarine [PMID 24345465]; senecionine [PMID 30465738]; silicon dioxide [PMID 21602193, 23221170, 25351596]; sodium arsenite [PMID 12016162, 16014739, 20050688, 25199682, 29361514, 29864498 and 1 more]; sodium fluoride [PMID 19852076]; sorafenib [PMID 18787411]; sulforaphane [PMID 26833863, 31838189]; tacrolimus hydrate [PMID 15548389]; tamibarotene [PMID 15703382]; tert-butyl hydroperoxide [PMID 12414654, 27509014]; thalidomide [PMID 16531263].
FAS is affected by thapsigargin [PMID 33770205]; thiazoles [PMID 19014919]; thimerosal [PMID 27188386]; titanium dioxide [PMID 19695317, 23565150, 28844848, 30098274]; topotecan [PMID 17132110]; transplatin [PMID 11099651]; trichostatin A [PMID 18718068, 24935251, 26272509, 27188386]; triclosan [PMID 34681664]; troglitazone [PMID 22684020]; tubocurarine [PMID 16644063]; tunicamycin [PMID 33770205]; urethane [PMID 28818685]; valproic acid [PMID 17963808, 19006566, 23179753, 25979313, 27188386, 28001369 and 1 more]; volatile organic compound [PMID 32699268]; vorinostat [PMID 17351739, 18025281, 18787411, 19737941, 26272509, 27188386]; wortmannin [PMID 31445927]; zinc oxide [PMID 27544635, 32600046]; zoledronic acid [PMID 19036117, 20349282, 25596134].
FAS is in a complex with ATG5; CASP10 [PMID 11717445]; CASP8 [PMID 9501089, 11717445, 15383280, 18635548]; EIF2AK3; FADD [PMID 9501089, 11717445, 15383280, 16200196, 18635548]; FASLG [PMID 16200196]; G3BP1; HSPA5; RORA; SREBF1.